coq-6, Protein COQ-6 (Caenorhabditis elegans)
=============================================

Lipid-related gene in the LIPID MAPS Proteome Database (LMP007878). Gene ID 179316. UniProt O01884.

Synonyms: CELE_K07B1.2
Alternate names: Protein COQ-6
EC Number: 1.14.13.-
Cofactor: Name=FAD; Xref=ChEBI:CHEBI:57692; Evidence={ECO:0000305};
Pathway: Cofactor biosynthesis; ubiquinone biosynthesis.
Similarity: Belongs to the UbiH/COQ6 family. {ECO:0000305}.
Subcellular Location: Golgi apparatus {ECO:0000250}.
KEGG pathways: Metabolic pathways; Ubiquinone and other terpenoid-quinone biosynthesis
Reactome pathways: Ubiquinol biosynthesis
GO function: flavin adenine dinucleotide binding (IEA); oxidoreductase activity, acting on paired donors, with incorporation or reduction of molecular oxygen, NAD(P)H as one donor, and incorporation of one atom of oxygen (IEA)
GO process: ubiquinone biosynthetic process (IMP)
GO component: Golgi apparatus (IEA)
Domains: Aromatic-ring hydroxylase-like; Monooxygenase, FAD-binding; Ubiquinone biosynthesis hydroxylase, UbiH/UbiF/UbiI/COQ6; Ubiquinone biosynthesis hydroxylase, UbiH/UbiF/VisC/COQ6, conserved site; Ubiquinone biosynthesis monooxygenase, COQ6-type